Organism: Arabidopsis thaliana
Source: PlantGSEA

Genes (32):
- ABS2 (AP2/B3-like transcriptional factor family protein)
- AMY1 (alpha-amylase-like protein)
- AT1G13340 (Regulator of Vps4 activity in the MVB pathway protein)
- AT1G19530 (DNA polymerase epsilon catalytic subunit A)
- AT1G60730 (NAD(P)-linked oxidoreductase superfamily protein)
- AT1G60740 (Thioredoxin superfamily protein)
- AT1G77145 (transmembrane protein, putative (DUF506))
- AT2G25450 (2-oxoglutarate (2OG) and Fe(II)-dependent oxygenase superfamily protein)
- AT4G15610 (Uncharacterized protein family (UPF0497))
- AT4G38540 (FAD/NAD(P)-binding oxidoreductase family protein)
- AT5G17760 (P-loop containing nucleoside triphosphate hydrolases superfamily protein)
- BT2 (BTB and TAZ domain protein 2)
- CAX3 (cation exchanger 3)
- CCOAMT (caffeoyl-CoA 3-O-methyltransferase)
- CHI (chitinase)
- DIN2 (Glycosyl hydrolase superfamily protein)
- GASA1 (GAST1 protein homolog 1)
- GRP3S (glycine-rich protein 3 short isoform)
- GSTU8 (glutathione S-transferase TAU 8)
- HIPP22 (Heavy metal transport/detoxification superfamily protein)
- NAC047 (NAC domain containing protein 47)
- NIT2 (nitrilase 2)
- OSM34 (osmotin 34)
- PDF1.4 (defensin-like protein)
- PR1 (pathogenesis-related protein 1)
- Rap2.6L (uncharacterized protein)
- SAG13 (senescence-associated gene 13)
- SAUR36 (SAUR-like auxin-responsive protein family)
- SNRK2-8 (Protein kinase superfamily protein)
- TI1 (trypsin inhibitor protein 1)
- UMAMIT29 (nodulin MtN21 /EamA-like transporter family protein)
- WRKY75 (WRKY DNA-binding protein 75)

SOM1-up (TableS4 PubmedID:18545680)

Gene list: ROMERO_SOM1_UP
Viruses adapt to their hosts by evading defense mechanisms and taking over cellular metabolism for their own benefit. Alterations in cell metabolism as well as side-effects of antiviral responses contribute to symptoms development and virulence. Sometimes, a virus may spill over from its usual host species into a novel one, where usually will fail to successfully infect and further transmit to new host. However, in some cases, the virus transmits and persists after fixing beneficial mutations that allow for a better exploitation of the new host. This situation would represent a case for a new emerging virus. Here we report results from an evolution experiment in which a plant virus was allowed to infect and evolve on a na?ve host. After 17 serial passages, the viral genome has accumulated only five changes, three of which were non-synonymous. An amino acid substitution in the viral VPg protein was responsible for the appearance of symptoms, whereas one substitution in the viral P3 protein the epistatically contributed to exacerbate severity. DNA microarray analyses show that the evolved and ancestral viruses affect the global patterns of host gene expression in radically different ways. A major difference is that genes involved in stress and pathogen response are not activated upon infection with the evolved virus, suggesting that selection has favored viral strategies to escape from host defenses
Authors: Liming Lai and Xijin Ge
Collection: Literature
